# GLN3 regulon (part 1 of 4)

Organism: Saccharomyces cerevisiae S288c
Source: YEASTRACT+
Targets: 4942 genes: 379 with DNA binding evidence, 4870 with expression evidence, 307 with both
Sign: positive means that the factor raises the gene's expression

Chip-on-chip (direct evidence; Harbison 2004, PMID 15343339). Strain S288c. Condition: YPD medium; mid-log phase. Genes bound (12):
RAD28, MIX14, GCN4, YEL008W, VAB2, YEA4, EGD2, MDM31, RPA34, PET130, VPS27, YOR102W

Chip-on-chip (direct evidence; Workman 2006, PMID 16709784). Strain S288c. Genes bound (4):
GLT1, UGA3, RAD28, MIX14

ChIP (direct evidence; Georis 2009, PMID 19104072). Strain 25T0b, FV090, FV069, FV076, FV041, 03803c. Condition: YNB-glutamine medium treated with rapamycin (0.2 microg/ml) for 30 min. Genes bound (1):
DAL5

ChIP (direct evidence; Georis 2009, PMID 19104072). Strain TB123, FV018, FV036, FV041. Condition: YNB-glutamine medium treated with rapamycin (0.2 microg/ml) for 30 min. Genes bound (1):
GAP1

ChIP (direct evidence; Leverentz 2009, PMID 19574222). Strain S288c. Genes bound (1):
PUT1

ChIP (direct evidence; Georis 2011, PMID 20974806). Strain S288c. Condition: Rapamycin treatment. Genes bound (1):
DAL5

ChIP (direct evidence; Hernández 2011, PMID 21184740). Strain S288c. Condition: 3-aminotriazole. Genes bound (7):
DUR12, HIS4, GDH2, DAL1, DAL5, HIS3, GDH1

ChIP (direct evidence; Cardillo 2012, PMID 22282516). Strain S288c. Condition: Minimal Media + GABA. Genes bound (3):
UGA4, UGA1, UGA2

ChIP (direct evidence; Levi 2012, PMID 22525679). Strain S288c. Condition: Exponential phase cells cultivated in minimal growth medium containing acetate and GABA. Genes bound (1):
UGA4

EMSA (direct evidence; Rai 2015, PMID 26333687). Strain S288c. Condition: 32P-polynucleotide kinase–labeled oligonucleotide DAL3-5 was used as the probe for DNA binding to plasmid with wt Gln31 –730-Myc13  or with Gln3L332D,L336D,M340D,L343D-Myc13. Genes bound (1):
DAL3

ChIP (direct evidence; González 2017, PMID 28912343). Strain CLA11-701. Condition: MM medium with 2% glucose with glutamine (7 mM). Genes bound (1):
BAT2

ChIP (direct evidence; González 2017, PMID 28912343). Strain CLA11-701. Condition: MM medium with 2% glucose with valine (150 mg/liter), isoleucine (30 mg/liter) and leucine (100 mg/liter). Genes positively regulated (1):
BAT2

ChIP (direct evidence; González 2017, PMID 28912343). Strain CLA11-700. Condition: Cells grown to OD600 0.5 on MM with 2% glucose with VIL (valine plus isoleucine plus leucine) (catabolic conditions). Genes bound (2):
BAT2, DAL5

ChIP (direct evidence; González 2017, PMID 28912343). Strain CLA11-700. Condition: Cells grown to OD600 0.5 on MM with 2% glucose with GABA. Genes bound (2):
BAT2, DAL5

ChIP (direct evidence; PMID 37099808). Strain 288c. Condition: YNB medium. Genes bound (3):
DUR12, GLN3, GAP1

ChIP (direct evidence; PMID 38047643). Strain 288C. Condition: YNB medium. Genes bound (1):
CAN1

ChIP (direct evidence; PMID 38047643). Strain 288C. Condition: YNB medium + Eaf3 over-expression. Genes bound (1):
CAN1

DNA footprinting (direct evidence; Blinder 1995, PMID 7608102). Strain S288c. Genes bound (1):
GAP1

EMSA (direct evidence; Cunningham 1996, PMID 8655543). Strain S288c. Condition: in vitro. Genes bound (6):
GDH2, UGA4, DAL3, PUT1, CAR1, GLN1

Chip-on-chip (direct evidence; Lee 2002, PMID 12399584). Strain S288c. Condition: YPD medium; mid-log phase. Genes bound (48):
FEN2, PAU3, ADH7, AIM6, GLT1, UGA3, UBX3, RAD28, MIX14, RRG1, PLP1, ATC1, DPL1, VPS74, SPS1, GCN4, YEL008W, VAB2, YEA4, TMA20, ROG3, YGR026W, RBG2, NMD3, EGD2,
RPA34, PET130, YJL022W, POL31, GEF1, AIM25, COY1, CTK1, LHS1, NFU1, FLO10, SWM2, VPS27, YOL160W, RAS1, YOR102W, TRS33, ARP7, GLN1, ASN1, YAR053W, SNR190, SNR45

Chip-on-chip (direct evidence; Harbison 2004, PMID 15343339). Strain S288c. Condition: SC medium; mid-log phase. Genes bound (50):
EXO84, SIF2, YCR064C, HCM1, GLT1, UGA3, SED1, GNP1, SMT3, MIT1, YER189W, YRF1-2, FRS2, GAT1, ZRT1, FZF1, PMA1, BRP1, YHB1, OCA5, WSC4, DUR3, RPS20, ERG11, RPI1,
CTK2, BAT2, YKR040C, UTH1, RIX7, IRC19, PAU17, ZRT2, ACS2, MRPL4, SPO20, RCF2, ZEO1, ARG1, WTM1, SFG1, DIP5, LCL1, GLN1, IRC16, YPR039W, TIP41, ASN1, OPT2, CLN3

Chip-on-chip (direct evidence; Harbison 2004, PMID 15343339). Strain S288c. Genes bound (54):
CHA1, VAC17, HIS4, YCR018C-A, MAK32, GDH2, GGC1, COX9, IDP1, ENA1, RSM10, ILT1, CPP2, YDR278C, SPS2, NOP16, TMT1, ECM32, ERG26, QCR9, ARG4, YHI9, SLT2, COX6, IST3,
DAL1, DAL4, DAL2, DCG1, DAL7, DAL3, MGA2, RFA3, CPS1, CPA2, YMR1, DAL5, APE1, SRP40, PTR2, IZH3, FRE8, RPS0B, YLR257W, VBA1, MRPL24, YNL143C, MEP2, AAH1, YNR068C,
CSS3, MCH4, ARG3, SDC25

ChIP-exo (direct evidence; Rossi 2021, PMID 33692541). Strain BY4741. Condition: YPD medium, 25.C. Genes bound (100):
TEF2, ICS2, AMN1, DUR12, GLT1, UGA3, GAL3, SNQ2, GIC2, GNP1, SMT3, API2, SNA2, GLY1, IES6, ANP1, UTR5, HYP2, GCN4, YEL008W, MIT1, ARB1, PHM8, GAT1, RPL1B,
PUS2, PYC1, PMA1, BRP1, CAX4, MEP1, TDH3, RPL8A, WSC4, ENO2, RGI2, VHR1, RPS14B, TDH2, RPS4A, YJR146W, HMS2, YKL097C, CWP2, YKR041W, UTH1, PTR2, TPO1, ISA1, PDC1,
CCW12, YLR159W, YLR161W, YLR162W, YLR257W, RSO55, ECM38, EXG1, FKS1, ILV5, DIF1, CAR2, PHO84, NAT4, MOT3, ICY1, CLN1, RPL9B, TRM13, ADH1, MAM3, RPL3, ATG40, PDR5, DFR1,
ENV9, SRL1, TYE7, GDH1, YOR376W, DIP5, CAR1, SKS1, RMI1, GLN1, YPR064W, ROX1, TEF1, CLB2, MEP3, ASN1, SSA1, EFB1, RPS8A, FUI1, YDR524C-B, YGR035W-A, YGR121W-A, YIR018C-A, YLR159C-A

ChEC-seq - wt vs TF truncations (direct evidence; PMID 38908024). Strain BY4741. Condition: SD medium. Genes bound (184):
ARA1, MCM7, DUR12, KTA1, AGP1, KCC4, CIT2, SED4, ATG15, GDH2, UGA4, INH1, GLT1, UGA3, CBS1, COX9, IDP1, STP4, SIT4, ENA1, RSM10, BAP3, HEM12, DBF4, IPT1,
SNF11, TPS2, SED1, GIS1, CCW22, KGD2, NUM1, ADR1, VHS1, TIM11, HXT7, HXT6, ATP17, GNP1, SMT3, CAN1, NPR2, GLY1, IES6, RIP1, GCN4, YEN1, FCY2, VHR2, RGI1,
TDA2, VTC1, PUP3, RAD51, FRS2, GAT1, QCR6, HXK1, HXK2, COX13, COX4, FLC3, PYC1, MIG1, MUP1, CTT1, MEP1, YGR122W, VSB1, ECL1, CHO2, RTS3, QCR9, NPR3, QCR10,
COX6, CUP1-2, SPL2, ATG32, KGD1, RHO3, DAL1, DAL4, DAL7, MGA2, OPT1, PEX2, CPS1, GZF3, GSM1, MEF2, AVT1, RSF2, DAL5, JEN1, SDH1, AVT3, SDH3, RRN3, KTI12,
HAP4, MSN4, MMO1, UGP1, IXR1, SPO14, DAL80, GAP1, IZH3, COX12, YLR257W, BOP2, ATP14, ACO1, RPS25B, RPM2, ALO1, ATP18, TDA9, MCM1, ISF1, ADH3, ICY1, HOR7, ZWF1,
NPR1, MEP2, CPT1, NRK1, RAS2, COX5A, PBI2, CIT1, EGO4, BSC5, YNR077C, ATP19, ARG1, PSH1, GAC1, WTM1, TPO4, MOD5, TYE7, PUT4, GDH1, ATP15, MDL2, DIP5, USV1,
THI6, CUP9, CAR1, ALD6, LGE1, LEE1, SKS1, ATP20, GLN1, ROX1, MEP3, NOC4, ASN1, NCE102, GPH1, OPT2, GDH3, BDH2, SEF1, COR1, ECM13, PET9, ACH1, BAP2, TAT1,
HSP26, YBR085C-A, LYS20, YHR050W-A, GIP2, CMC4, SPO24, NAG1, MIN7

lacZ - wt vs TF mutant (indirect evidence; Iraqui 1999, PMID 10207060). Strain S288c. Condition: urea and tryptophan. Genes negatively regulated (1):
ARO9

Microarray analysis - wt vs TF mutant (indirect evidence; Cox 1999, PMID 10392447). Strain TCY1. Condition: Wickerham's minimal medium with 0,6% glucose and 0,1% of proline. Genes negatively regulated (8):
CAN1, MEP1, DUR3, DAL7, DAL3, DAL5, GAP1, GLN1

Northern blot - wt vs TF mutant (indirect evidence; Cox 1999, PMID 10392447). Strain TCY1. Condition: Wickerham's minimal medium with 0,6% glucose and 0,1% of proline. Genes positively regulated (6):
ZRT1, PMA1, YHI9, BAT2, GAT2, GDH3

Microarray analysis - wt vs TF mutant (indirect evidence; Cox 1999, PMID 10392447). Strain TCY1. Condition: Wickerham's minimal medium with 0,6% glucose and 0,1% of proline. Genes positively regulated (2):
ZRT1, YHI9

lacZ - wt vs TF mutant (indirect evidence; Rai 1999, PMID 10488154). Strain S288c. Condition: media 2% glucose + 0.1 % ?-aminobutyric acid. Genes positively regulated (1):
DAL7

lacZ - wt vs TF mutant (indirect evidence; Garcia 2000, PMID 10713424). Strain S288c. Condition: Minimal proline medium 2 (MPM2 -in 1 l it contained 0.7 g MgSO4W7H2O, 1 g KH2PO4, 0.4 g CaCl2.2H20, 0.5 g NaCl, 1 g K2SO4, 10.5 g citric acidWH2O, 10 ml vitamin solution (250 mg D-biotin, 100 mg thiamineWHCl, 1 g myo-inositol, 200 mg calcium pantothenate and 100 mg pyridoxineWHCl per liter) and 1 ml of trace metal solution (10 mg H3BO3, 1 mg CuSO4W5H2O, 2 mg KI, 4 mg Na2MoO4W2H2O, 14 mg ZnSO4W7H2O. Genes positively regulated (1):
UGA4

Northern blot - wt vs TF mutant (indirect evidence; Chan 2001, PMID 11096087). Strain S288c. Condition: Exponential wild type and mutant yeast cultures were treated with 200 nM rapamycin. Genes positively regulated (1):
ATG14

Microarray analysis - wt vs TF mutant (indirect evidence; Shamji 2000, PMID 11137008). Strain S288c. Condition: 30 min 50 nM treatment with rapamycin in YPD. Genes positively regulated (14):
DUR12, AGP1, GDH2, UGA4, PRB1, UGA1, PUT2, CPS1, GAP1, PUT1, MEP2, DIP5, CAR1, GLN1

Northern blot - wt vs TF mutant (indirect evidence; Crespo 2001, PMID 11457832). Strain S288c. Condition: Rapamycin treatment. Genes positively regulated (1):
ENA1

lacZ - wt vs TF mutant (indirect evidence; Riego 2002, PMID 12054566). Strain S288c. Condition: Minimal medium; mid-log phase. Genes positively regulated (1):
GDH1

Northern blot - wt vs TF mutant (indirect evidence; Oliveira 2003, PMID 12489124). Strain P40-1B. Condition: Cells grown in YNBGlu medium with 0.2% proline as the sole nitrogen source. Genes positively regulated (1):
ASP3-1

Northern blot - wt vs TF mutant (indirect evidence; Oliveira 2003, PMID 12489124). Strain P40-1B. Condition: Nitrogen starvation; exponential cells grown in YNBGlu medium containing 0.2% proline as the sole nitrogen source washed and incubated in a 3% glucose solution for 2 h. Genes positively regulated (1):
ASP3-1

Northern blot - wt vs TF mutant (indirect evidence; Oliveira 2003, PMID 12489124). Strain P40-1B. Condition: Nitrogen starvation; exponential cells grown in YNBGlu medium containing 0.9% ammonium sulphate or 0.2% proline as the sole nitrogen source washed and incubated in a 3% glucose solution for 2 h. Genes positively regulated (1):
ASP3-1

Northern blot WT vs TF deletion mutant (indirect evidence; Oliveira 2003, PMID 12489124). Strain FY1679-28C. Condition: Cells grown in YNBGlu medium with 0.2% proline as the sole nitrogen source. Genes positively regulated (1):
ASP3-1

Northern blot WT vs TF deletion mutant (indirect evidence; Oliveira 2003, PMID 12489124). Strain FY1679-28C. Condition: Nitrogen starvation; exponential cells grown in YNBGlu medium containing 0.9% ammonium sulphate or 0.2% proline as the sole nitrogen source washed and incubated in a 3% glucose solution for 2 h. Genes positively regulated (1):
ASP3-1

lacZ - wt vs TF mutant (indirect evidence; Saxena 2003, PMID 12796300). Strain S288c. Condition: Glutamate - yeast cells were grown in minimal medium containing glutamate (Glt, 0.1%). Genes positively regulated (1):
PUT1

lacZ - wt vs TF mutant (indirect evidence; Abdel-Sater 2004, PMID 15126393). Strain S288c. Condition: induction by phenylalanine in cells grown in urea minimal medium. Genes positively regulated (1):
AGP1

RT-PCR - wt vs TF mutant (indirect evidence; Oliveira 2005, PMID 15780659). Strain S288c. Condition: cells grown in sucrose-proline medium to exponential phase. Genes negatively regulated (1):
SUC2

lacZ - wt vs TF mutant (indirect evidence; Avendaño 2005, PMID 15948967). Strain CLA-302-0. Condition: b-Gal activity was determined in extracts obtained from yeast cells harvested during exponential growth on 2% ethanol as carbon source and ammonium sulphate as the nitrogen source. Genes positively regulated (1):
GDH3

Northern blot - wt vs TF mutant (indirect evidence; Ishida 2006, PMID 16553884). Strain S288c. Condition: 3-aminotriazole. Genes positively regulated (2):
GLT1, UGA3

lacZ - wt vs TF mutant (indirect evidence; Rubio-Texeira 2007, PMID 17254574). Strain CKY835. Condition: Cells grown at 24 .C in minimal medium with ammonia as nitrogen source. Genes positively regulated (1):
CIT2

lacZ - wt vs TF mutant (indirect evidence; Rubio-Texeira 2007, PMID 17254574). Strain CKY835. Condition: Cells grown at 24 .C in minimal medium with glutamate as nitrogen source. Genes negatively regulated (1):
CIT2

lacZ - wt vs TF mutant (indirect evidence; Rubio-Texeira 2007, PMID 17254574). Strain CKY835. Condition: Cells grown at 24 .C in minimal medium with glutamine as nitrogen source. Genes negatively regulated (1):
CIT2

lacZ - wt vs TF mutant (indirect evidence; Rubio-Texeira 2007, PMID 17254574). Strain CKY835. Condition: Cells grown at 24 .C in minimal medium with ammonia as nitrogen source. Genes negatively regulated (1):
GAP1

lacZ - wt vs TF mutant (indirect evidence; Rubio-Texeira 2007, PMID 17254574). Strain CKY835. Condition: Cells grown at 24 .C in minimal medium with glutamate as nitrogen source. Genes positively regulated (1):
GAP1

lacZ - wt vs TF mutant (indirect evidence; Rubio-Texeira 2007, PMID 17254574). Strain CKY835. Condition: Cells grown at 24 .C in minimal medium with glutamine as nitrogen source. Genes positively regulated (1):
GAP1

GFP - wt vs TF mutant (indirect evidence; Jin 2008, PMID 17989363). Strain S288c. Condition: filamentous growth inducing conditions. Genes positively regulated (1):
FLO11

RT-PCR - wt vs TF mutant (indirect evidence; Hirasaki 2008, PMID 18166280). Strain S288c. Condition: YPAD + 14mM Caffeine 1h. Genes positively regulated (5):
DAL1, DAL5, GAP1, PUT1, MEP2

Northern blot - wt vs TF mutant (indirect evidence; Georis 2008, PMID 18245087). Strain S288c. Condition: glutamine. Genes positively regulated (1):
DAL5

RT-PCR - wt vs TF mutant (indirect evidence; Georis 2009, PMID 19104072). Strain FV022. Condition: YNB-glutamine medium treated with rapamycin (0.2 microg/ml) for 30 min. Genes positively regulated (1):
DAL5

RT-PCR - wt vs TF mutant (indirect evidence; Georis 2009, PMID 19380492). Strain S288c. Condition: proline. Genes positively regulated (1):
GAT1

RT-PCR - wt vs TF mutant (indirect evidence; Georis 2009, PMID 19380492). Strain S288c. Condition: Exponential-phase cells cultivated in synthetic growth medium containing 0.1% proline as nitrogen source. Genes positively regulated (2):
DAL80, GAP1

GFP - wt vs TF mutant (indirect evidence; Neklesa 2009, PMID 19521502). Strain BY4743. Condition: 15 hour growth in YPD medium containing 20 ng/mL of rapamycin. Genes positively regulated (1):
DAL80

GFP - wt vs TF mutant (indirect evidence; Neklesa 2009, PMID 19521502). Strain BY4743. Condition: 4 hour growth in N-free medium. Genes positively regulated (1):
DAL80

Enzyme activity - wt vs TF mutant (indirect evidence; Coschigano 1991, PMID 1990286). Strain S288c. Condition: Glutamine - Yeast cells were grown with glutamine as a nitrogen source. Genes positively regulated (1):
GDH2

Enzyme activity - wt vs TF mutant (indirect evidence; Coschigano 1991, PMID 1990286). Strain S288c. Condition: Glutamate - Yeast cells were grown with glutamate as a nitrogen source. Genes positively regulated (1):
GLN1

Microarray analysis - wt vs TF mutant (indirect evidence; Staschke 2010, PMID 20233714). Strain EG328-1A. Condition: RNA prepared from wt and DELTAgln3 cells treated for 1 h with 10 mM 3-AT. Genes negatively regulated (18):
TDA8, HMRA1, HNT2, YDR431W, MFA1, YGL138C, YGL069C, YOL079W, YOR008C-A, FYV12, IRC13, MEI5, YPR014C, YPR177C, YBL083C, SNR190, SNR52, SNR62

Microarray analysis - wt vs TF mutant (indirect evidence; Staschke 2010, PMID 20233714). Strain EG328-1A. Condition: RNA prepared from wt and DELTAgln3 cells treated for 1 h with 200 nM Rapamycin. Genes negatively regulated (23):
YCR049C, YCR050C, SYO1, YDL016C, PUF6, YFL067W, YFR057W, RPS26A, ECM12, RPS0B, VPS65, RPS16A, RPS10B, NOG2, YOR146W, SPR2, YOR309C, YOR376W, AMF1, YPR136C, FLO1, LSR1, YNCK0008W

lacZ - wt vs TF mutant (indirect evidence; Staschke 2010, PMID 20233714). Strain EG328-1A. Condition: PUGA3-lacZ reporter plasmid was introduced into wt cells or into cells deleted for GCN2 and GLN3. Cells were cultured in synthetic complete medium supplemented with all amino acids except histidine, treated with 3-AT or rapamycin(Rap) for 6h. Genes positively regulated (1):
UGA3

lacZ - wt vs TF mutant (indirect evidence; Staschke 2010, PMID 20233714). Strain EG328-1A. Condition: PUGA3-lacZ reporter plasmid was introduced into wt cells or into cells deleted for GCN4 and GLN3. Cells were cultured in synthetic complete medium supplemented with all amino acids except histidine, treated with 3-AT or rapamycin(Rap) for 6h. Genes positively regulated (1):
UGA3

lacZ - wt vs TF mutant (indirect evidence; Staschke 2010, PMID 20233714). Strain EG328-1A. Condition: PUGA3-lacZ reporter plasmid was introduced into wt cells or into cells deleted for GLN3. Cells were cultured in synthetic complete medium supplemented with all amino acids except histidine, treated with rapamycin(Rap) for 6h. Genes positively regulated (1):
UGA3

lacZ - wt vs TF mutant (indirect evidence; Staschke 2010, PMID 20233714). Strain EG328-1A. Condition: GCN4-lacZ reporter plasmid (GCN4-uORF-lacZ) was introduced into wt cells vs cells deleted for GLN3andGCN2. Cells were treated with 3-AT. Genes positively regulated (1):
GCN4

lacZ - wt vs TF mutant (indirect evidence; Staschke 2010, PMID 20233714). Strain EG328-1A. Condition: GCN4-lacZ reporter plasmid (GCN4-uORF-lacZ) was introduced into wt cells vs cells deleted for GLN3 or GLN3andGCN2. Cells were treated with rapamicin. Genes positively regulated (1):
GCN4

lacZ - wt vs TF mutant (indirect evidence; Staschke 2010, PMID 20233714). Strain EG328-1A. Condition: yeast cells deleted for GCN4 and GLN3 were transformed with a plasmid encoding a lacZ reporter gene fused to the UGA1 promoter. Cells were cultured in synthetic medium containing ammonia as the nitrogen source and then switched to synthetic medium containing 10 mM GABA as the nitrogen source for 6 h. Genes negatively regulated (1):
UGA1

lacZ - wt vs TF mutant (indirect evidence; Staschke 2010, PMID 20233714). Strain EG328-1A. Condition: yeast cells deleted for GLN3 were transformed with a plasmid encoding a lacZ reporter gene fused to the UGA1 promoter. Cells were cultured in synthetic medium containing ammonia as the nitrogen source and then switched to synthetic medium containing 10 mM GABA as the nitrogen source for 6 h. Genes negatively regulated (1):
UGA1

Microarray analysis - wt vs TF mutant (indirect evidence; Reimand 2010, PMID 20385592). Strain S288c. Condition: YPD medium; mid-log phase. Genes negatively regulated (2):
APE2, ABP140

Microarray analysis - wt vs TF mutant (indirect evidence; Reimand 2010, PMID 20385592). Strain S288c. Condition: YPD medium; mid-log phase. Genes positively regulated (1):
YAL042C-A

Northern blot - wt vs TF mutant (indirect evidence; Huang 2010, PMID 20817754). Strain S288c. Condition: Rapamycin treatment. Genes positively regulated (1):
ASP3-1

Northern blot - wt vs TF mutant (indirect evidence; Huang 2010, PMID 20817754). Strain S288c. Condition: Without NH4+. Genes positively regulated (1):
ASP3-1

lacZ - wt vs TF mutant (indirect evidence; Hirasaki 2011, PMID 21237705). Strain S288c. Condition: Caffeine. Genes positively regulated (1):
ENA1

lacZ - wt vs TF mutant (indirect evidence; Hirasaki 2011, PMID 21237705). Strain S288c. Condition: YPD medium; mid-log phase. Genes positively regulated (1):
ENA1

Northern blot - wt vs TF mutant (indirect evidence; Cooper 1990, PMID 2153652). Strain AM100. Condition: Minimal glucose proline medium. Genes positively regulated (5):
DUR12, URA3, DAL7, DAL5, CAR1

RT-PCR - wt vs TF mutant (indirect evidence; Georis 2011, PMID 22039046). Strain S288c. Condition: Methionine sulfoximine. Genes positively regulated (2):
GDH2, GAT1

RT-PCR - wt vs TF mutant (indirect evidence; Georis 2011, PMID 22039046). Strain S288c. Condition: Rapamycin treatment. Genes positively regulated (2):
DAL5, DAL80

Western blot - wt vs TF mutant (indirect evidence; Ungar 2011, PMID 22169538). Strain S288c. Condition: Rapamycin treatment. Genes negatively regulated (1):
YKU70

lacZ - wt vs TF mutant (indirect evidence; Ogata 2012, PMID 23065862). Strain S288c. Condition: Nitrogen starvation. Genes positively regulated (1):
FLO1

RT-PCR - wt vs TF mutant (indirect evidence; Lee 2013, PMID 23651256). Strain S288c. Condition: BY4741 gln3DELTA and gln3DELTAgat1DELTA cells cultured in YPD medium until early exponential phase and then treated with 0.2 microg ml−1 rapamycin (Rap) for 1 h. Genes positively regulated (2):
ARO10, ARO80

RT-PCR - wt vs TF mutant (indirect evidence; Lee 2013, PMID 23651256). Strain S288c. Condition: cells cultured in YPD medium until early exponential phase and then treated with 0.2 microg ml−1 rapamycin (Rap) for 1 h. Genes positively regulated (1):
ARO9

RT-PCR - wt vs TF mutant (indirect evidence; Zhao 2014, PMID 24185848). Strain S288c. Condition: Gln3p with S344A S347A S355A mutations or/and Gln3p with truncation of the exact C-terminal NLRS YNB medium supplemented with glutamine (10 mmol/liter). wt S. cerevisiae CEN PK2 strain was used as the control. Genes positively regulated (2):
DUR12, DUR3

RT-PCR - wt vs TF mutant (indirect evidence; Fayyadkazan 2014, PMID 24644271). Strain S288c. Condition: cells grown in YPD medium and then treated with rapamycin o transferred to proline medium. Genes positively regulated (3):
DAL5, GAP1, MEP2

RT-PCR - wt vs TF mutant (indirect evidence; Numamoto 2015, PMID 25641578). Strain S288c. Condition: DELTAgln3 carrying or not a plasmid pRS316-GLN3S391D-Myc13 incubated in YPDA medium,  supplemented with 5 mM caffeine for 30 min. Genes positively regulated (2):
DAL5, MEP2

RT-PCR - wt vs TF mutant (indirect evidence; Georis 2015, PMID 26259534). Strain S288c. Condition: wt (TB50) vs gln3DELTA (FV005) mutant, cells grown in YNB medium with proline (Pro) or treated with ammonium and methionine sulfoximine (Am. C Msx); GAT1 expression was assayed using 7 pairs of primers along the open reading frame as shown on the insert. Genes positively regulated (1):
GAT1

RT-PCR - wt vs TF mutant (indirect evidence; Rai 2015, PMID 26333687). Strain S288c. Condition: gln3DELTAgat1DELTA cells were grown in YNB-proline medium with Gln31 –730-Myc13 or with Gln3L332D,L336D,M340D,L343D-Myc13. Genes positively regulated (1):
GDH2

RT-PCR - wt vs TF mutant (indirect evidence; Fayyad-Kazan 2016, PMID 26419331). Strain S288c. Condition: cells were grown in am or ammonium (1%) + glutamine (0.1% w/v) medium. Genes positively regulated (1):
DAL5

RT-PCR - wt vs TF mutant (indirect evidence; Fayyad-Kazan 2016, PMID 26419331). Strain S288c. Condition: 23344c (wt) and 30505b (gln3DELTA) strains were grown in pro medium with and without cycloheximide. Genes positively regulated (1):
GAL1

RT-PCR - wt vs TF mutant (indirect evidence; Bernard 2015, PMID 26649943). Strain S288c. Condition: Nitrogen starvation. Genes positively regulated (6):
ATG9, ATG1, ATG7, ATG32, ATG29, ATG8

GFP - wt vs TF mutant (indirect evidence; Milias-Argeitis 2016, PMID 26967983). Strain S288c. Condition: Gln+Rap shift. Genes positively regulated (1):
GZF3

GFP - wt vs TF mutant (indirect evidence; Milias-Argeitis 2016, PMID 26967983). Strain S288c. Condition: Pro to Gln shift. Genes positively regulated (1):
DAL80

RT-PCR - wt vs TF mutant (indirect evidence; Chen 2017, PMID 27908775). Strain S288c. Condition: YS58 strain with plasmid containing GLN3 ORF of MT2 or YS58 strains cloned into SalI and SacI of ADH1 promoter and terminator cloned into Escherichia coli-Yeast shuttle vector - Overexpression of GLN3; cells grown in synthetic complete medium. Genes positively regulated (5):
ARO10, ARO80, GLN3, ARO9, GAP1

RT-PCR - wt vs TF mutant (indirect evidence; Chen 2017, PMID 27908775). Strain YS58. Condition: wt and GLN3 (gene from MT2 strain) over-expressing strains were grown for 12, 24, 48 and 72 hours, in medium used for fermentation containing 30 g/L glucose, 0.5 g/L MgSO4·7H2O, 0.5 g/L KH2PO4, and 5 g/L L-phenylalanine (l-Phe), as a sole nitrogen source. Genes positively regulated (5):
ARO10, ARO80, GLN3, ARO9, GAP1

RT-PCR - wt vs TF mutant (indirect evidence; Chen 2017, PMID 27908775). Strain YS58. Condition: wt and GLN3 (gene from YS58 strain) over-expressing strains were grown for 12, 24, 48 and 72 hours in medium used for fermentation containing 30 g/L glucose, 0.5 g/L MgSO4·7H2O, 0.5 g/L KH2PO4, and 5 g/L L-phenylalanine (l-Phe), as a sole nitrogen source. Genes positively regulated (5):
ARO10, ARO80, GLN3, ARO9, GAP1

Northern blot - wt vs TF mutant (indirect evidence; González 2017, PMID 28912343). Strain CLA11-700. Condition: MM medium with 2% glucose with glutamine (7 mM). Genes positively regulated (1):
BAT1

Northern blot - wt vs TF mutant (indirect evidence; González 2017, PMID 28912343). Strain CLA11-700. Condition: MM medium with 2% glucose with valine (150 mg/liter), isoleucine (30 mg/liter) and leucine (100 mg/liter). Genes positively regulated (1):
BAT1

Northern blot - wt vs TF mutant (indirect evidence; González 2017, PMID 28912343). Strain CLA11-700. Condition: Cells grown to OD600 0.5 on MM with 2% glucose with Glutamine (biosynthetic conditions). Genes positively regulated (1):
BAT1

Northern blot - wt vs TF mutant (indirect evidence; González 2017, PMID 28912343). Strain CLA11-700. Condition: Cells grown to OD600 0.5 on MM with 2% glucose with VIL (valine plus isoleucine plus leucine) (catabolic conditions). Genes positively regulated (1):
BAT1

RNA-seq - wt vs TF mutant (indirect evidence; Ponomarova 2017, PMID 28964698). Strain S90. Condition: wt and DELTAgln3 cells were grown in YPAD medium. Genes negatively regulated (1):
GAT1

lacZ - wt vs TF mutant (indirect evidence; Palavecino-Ruiz 2017, PMID 29058647). Strain 23344c. Condition: wt and DELTAgln3DELTAgat1 cells carrying the Yep-357-UGA4-lacZ plasmid were grown on 10mM proline. Genes negatively regulated (1):
UGA4

lacZ - wt vs TF mutant (indirect evidence; Palavecino-Ruiz 2017, PMID 29058647). Strain 30505b. Condition: DELTAgln3 cells carrying the Yep-357-UGA4-lacZ plasmid were grown on 10mM proline vs incubated with 0.1mM ɣ-aminobutyric acid (GABA) for 60 min. Genes negatively regulated (1):
UGA4

lacZ - wt vs TF mutant (indirect evidence; Palavecino-Ruiz 2017, PMID 29058647). Strain MPY15. Condition: wt and DELTAgln3DELTAgat1DELTAleu3 cells carrying the Yep-357-UGA4-lacZ plasmid were grown on 10mM proline and incubated with 0.1mM GABA for 60 min. Genes positively regulated (1):
UGA4

RT-PCR - wt vs TF mutant (indirect evidence; Zhang 2018, PMID 30246534). Strain BY4741. Condition: DELTAgzf3 vs DELTAgzf3+overIndirect of GLN3 gene: strains were first grown in YNB + ammonium sulfate medium, supplemented with 25 mg/L leucine, 25 mg/L histidine, and 25 mg/L methionine overnight at 30.C, then cells were diluted to A600=0.2 and transferred to YPD medium for 48h. Genes positively regulated (2):
DUR12, DUR3

RT-PCR - wt vs TF mutant (indirect evidence; Zhang 2018, PMID 30246534). Strain BY4741. Condition: wt vs wt-overexpressing truncated Gln3p1-653: Strains were first grown in YNB + ammonium sulfate medium, supplemented with 25 mg/L leucine, 25 mg/L histidine, and 25 mg/L methionine overnight at 30.C, then cells were diluted to A600=0.2 and transferred to YPD medium for 48h. Genes positively regulated (2):
DUR12, DUR3

RT-PCR - wt vs TF mutant (indirect evidence; Zhang 2018, PMID 30246534). Strain BY4741. Condition: wt vs DELTAgzf3-overexpressing truncated Gln3p1-653: Strains were first grown in YNB + ammonium sulfate medium, supplemented with 25 mg/L leucine, 25 mg/L histidine, and 25 mg/L methionine overnight at 30.C, then cells were diluted to A600=0.2 and transferred to YPD medium for 48h. Genes positively regulated (2):
DUR12, DUR3

RT-PCR - wt vs TF mutant (indirect evidence; Zhang 2018, PMID 30246534). Strain BY4741. Condition: wt vs DELTAgln3-overexpressing truncated Gln3p1-653: Strains were first grown in YNB + ammonium sulfate medium, supplemented with 25 mg/L leucine, 25 mg/L histidine, and 25 mg/L methionine overnight at 30.C, then cells were diluted to A600=0.2 and transferred to YPD medium for 48h. Genes negatively regulated (1):
DUR12

RT-PCR - wt vs TF mutant (indirect evidence; Zhang 2018, PMID 30246534). Strain BY4741. Condition: wt vs DELTAgat1-overexpressing truncated Gln3p1-653: Strains were first grown in YNB + ammonium sulfate medium, supplemented with 25 mg/L leucine, 25 mg/L histidine, and 25 mg/L methionine overnight at 30.C, then cells were diluted to A600=0.2 and transferred to YPD medium for 48h. Genes negatively regulated (1):
DUR12

RT-PCR - wt vs TF mutant (indirect evidence; Zhang 2018, PMID 30246534). Strain BY4741. Condition: wt vs DELTAdal80-overexpressing truncated Gln3p1-653: Strains were first grown in YNB + ammonium sulfate medium, supplemented with 25 mg/L leucine, 25 mg/L histidine, and 25 mg/L methionine overnight at 30.C, then cells were diluted to A600=0.2 and transferred to YPD medium for 48h. Genes negatively regulated (1):
DUR12

RT-PCR - wt vs TF mutant (indirect evidence; Zhang 2018, PMID 30246534). Strain BY4741. Condition: wt vs DELTAgln3-overexpressing truncated Gln3p1-653: Strains were first grown in YNB + ammonium sulfate medium, supplemented with 25 mg/L leucine, 25 mg/L histidine, and 25 mg/L methionine overnight at 30.C, then cells were diluted to A600=0.2 and transferred to YPD medium for 48h. Genes positively regulated (1):
DUR3

Systematic name: YER040W
Product: nitrogen-responsive transcriptional regulator GLN3
